Ligand: clenbuterol
Type: synthetic organic

Targets:
- β1-adrenoceptor [ADRB1] (agonist; pEC50 7.3-7.8; human; PMID 20590599, 15716385)
- β2-adrenoceptor [ADRB2] (agonist, selective; pEC50 9.2; human; PMID 20590599)
- β2-adrenoceptor [ADRB2] (agonist; pKi 7.2-7.9; human; PMID 9131260, 20590599, 19245211, 25324048)
- β3-adrenoceptor [ADRB3] (agonist; pKi 5.4; human; PMID 21152092, 20590599)
- β3-adrenoceptor [ADRB3] (agonist; pEC50 4.5-6.2; human; PMID 20590599, 16601951, 16129733)